An enzyme

[Reaction]
* alpha-D-glucose = beta-D-glucose

[Reactions in KEGG]
* D-Galactose <=> alpha-D-Galactose (R10619)
* alpha-D-Glucose <=> beta-D-Glucose (R01602)

[Substrates]
* alpha-D-glucose

[Products]
* beta-D-glucose

[Pathways]
* Glycolysis / Gluconeogenesis (map00010)
* Galactose metabolism (map00052)
* Metabolic pathways (map01100)
* Biosynthesis of secondary metabolites (map01110)
* Microbial metabolism in diverse environments (map01120)

The enzyme described above: aldose 1-epimerase
EC 5.1.3.3
Class: Isomerases > Racemases and epimerases > Acting on carbohydrates and derivatives
Systematic name: aldose 1-epimerase
Also called: mutarotase; aldose mutarotase; galactose mutarotase; galactose 1-epimerase; D-galactose 1-epimerase

[Comment]
* Also acts on L-arabinose, D-xylose, D-galactose, maltose and lactose. This enzyme catalyses the first step in galactose metabolism by converting beta-D-galactose into alpha-D-galactose, which is the substrate for EC 2.7.1.6, galactokinase [5,6].

[Orthologs]
* UDP-glucose 4-epimerase / aldose 1-epimerase (GAL10, K15917)
* aldose 1-epimerase (galM, GALM, K01785): human GALM; budding yeast GAL10; Arabidopsis AT3G01260, AT3G17940, AT3G47800, AT5G15140; E. coli galM, yihR

[History]
* EC 5.1.3.3 created 1961

[References]
* BENTLEY R and BHATE DS. Mutarotase from Penicillium notatum. I. Purification, assay, and general properties of the enzyme. J Biol Chem 235:1219-24 (1960) PMID:13799037
* BENTLEY R and BHATE DS. Mutarotase from Penicillium notatum. II. The mechanism of the mutarotation reaction. J Biol Chem 235:1225-33 (1960) PMID:13799038
* KEILIN D and HARTREE EF. Biological catalysis of mutarotation of glucose. Biochem J 50:341-8 (1952) PMID:14915955
* LEVY GB and COOK ES. A rotographic study of mutarotase. Biochem J 57:50-5 (1954) PMID:13159947
* Beebe JA and Frey PA. Galactose mutarotase: purification, characterization, and investigations of two important histidine residues. Biochemistry 37:14989-97 (1998) PMID:9778377
* Thoden JB et al. Molecular structure of human galactose mutarotase. J Biol Chem 279:23431-7 (2004) PMID:15026423
* Thoden JB et al. The catalytic mechanism of galactose mutarotase. Protein Sci 12:1051-9 (2003) PMID:12717027
